Equation: guanosine(745) in 23S rRNA + S-adenosyl-L-methionine = N(1)-methylguanosine(745) in 23S rRNA + S-adenosyl-L-homocysteine + H(+)
Left side:
- guanosine(745) in 23S rRNA: GENERIC:10273; reactive part GMP residue (CHEBI:74269, position 745)
- S-adenosyl-L-methionine [S-adenosyl-L-methionine zwitterion]: CHEBI:59789; formula C15H23N6O5S, charge 1; SMILES C[S+](CC[C@H]([NH3+])C(=O)[O-])C[C@H]1O[C@@H](n2cnc3c(N)ncnc32)[C@H](O)[C@@H]1O
Right side:
- N(1)-methylguanosine(745) in 23S rRNA: GENERIC:10274; reactive part N(1)-methylguanosine residue (CHEBI:73542, position 745)
- S-adenosyl-L-homocysteine [S-adenosyl-L-homocysteine zwitterion]: CHEBI:57856; formula C14H20N6O5S, charge 0; SMILES Nc1ncnc2c1ncn2[C@@H]1O[C@H](CSCC[C@H]([NH3+])C(=O)[O-])[C@@H](O)[C@H]1O
- H(+) [hydron]: CHEBI:15378; formula H, charge 1; SMILES [H+]
Reaction SMILES (left to right): *O[C@H]1[C@@H](O)[C@H](N2C=NC3=C2N=C(N)NC3=O)O[C@@H]1COP(*)(=O)[O-].C[S+](CC[C@H]([NH3+])C(=O)[O-])C[C@H]1O[C@@H](N2C=NC3=C2N=CN=C3N)[C@H](O)[C@@H]1O>>*O[C@H]1[C@@H](O)[C@H](N2C=NC3=C2N=C(N)N(C)C3=O)O[C@@H]1COP(*)(=O)[O-].NC1=NC=NC2=C1N=CN2[C@@H]1O[C@H](CSCC[C@H]([NH3+])C(=O)[O-])[C@@H](O)[C@H]1O.[H+]
Status: approved, chemically balanced.

Enzymes curated in Swiss-Prot (1 proteins, 1 organisms):
- Escherichia coli (strain K12): rlmA (P36999; experimental; PMID:9440525)

Literature: PMID:9440525, PMID:15388872

Enzyme classification: EC 2.1.1.187, 23S rRNA (guanine(745)-N(1))-methyltransferase
Gene Ontology function: GO:0052911 23S rRNA (guanine(745)-N(1))-methyltransferase activity
Cross-references: EcoCyc RXN-11573; MetaCyc RXN-11573; KEGG R07233
Rhea entry RHEA:42900.
